Caption: The transcription of the last gene in the biosynthesis pathway of related amino acid is shown in the frame of different genotypic groups, and the heatmap is shown using the log2 fold change value of transcriptional data in coculture compared to monoculture. The small pie chart above the heatmap indicates the coculture mode.
Paper: Metabolic cooperation between conspecific genotypic groups contributes to bacterial fitness. Lin Lin, et al. ISME Commun. 2023;3:41. PMC10147913, F5
Pathway figure: Construction of metabolic cooperation scheme related to amino acid between three genotypic groups of L. acetotolerans
